Pdgfc
Organism: Mus musculus
Protein name: Platelet-derived growth factor C

Ligands in cell-cell communication lists:
Sparc (SPARC): listed by OmniPath ligrecextra; inhibition